Triamcinolone diacetate (JAN/USP)
KEGG drug D00984
Also called: Aristocort (TN)

Properties
- Formula: C25H31FO8
- Exact mass: 478.2003
- Mol weight: 478.51

Efficacy
- Anti-inflammatory, Glucocorticoid receptor agonist

Targets
- NR3C1 (GR)

Pathways of the targets
- Neuroactive ligand-receptor interaction (hsa04080)

Class
- Anti-inflammatory
- DG01955  Corticosteroid
- DG02068  Glucocorticoid

Classification
- Anatomical Therapeutic Chemical (ATC) classification > A ALIMENTARY TRACT AND METABOLISM > A01 STOMATOLOGICAL PREPARATIONS > A01A STOMATOLOGICAL PREPARATIONS > A01AC Corticosteroids for local oral treatment > A01AC01 Triamcinolone
- Anatomical Therapeutic Chemical (ATC) classification > C CARDIOVASCULAR SYSTEM > C05 VASOPROTECTIVES > C05A AGENTS FOR TREATMENT OF HEMORRHOIDS AND ANAL FISSURES FOR TOPICAL USE > C05AA Corticosteroids > C05AA12 Triamcinolone
- Anatomical Therapeutic Chemical (ATC) classification > D DERMATOLOGICALS > D07 CORTICOSTEROIDS, DERMATOLOGICAL PREPARATIONS > D07A CORTICOSTEROIDS, PLAIN > D07AB Corticosteroids, moderately potent (group II) > D07AB09 Triamcinolone
- Anatomical Therapeutic Chemical (ATC) classification > D DERMATOLOGICALS > D07 CORTICOSTEROIDS, DERMATOLOGICAL PREPARATIONS > D07X CORTICOSTEROIDS, OTHER COMBINATIONS > D07XB Corticosteroids, moderately potent, other combinations > D07XB02 Triamcinolone
- Anatomical Therapeutic Chemical (ATC) classification > H SYSTEMIC HORMONAL PREPARATIONS, EXCL. SEX HORMONES AND INSULINS > H02 CORTICOSTEROIDS FOR SYSTEMIC USE > H02A CORTICOSTEROIDS FOR SYSTEMIC USE, PLAIN > H02AB Glucocorticoids > H02AB08 Triamcinolone
- Anatomical Therapeutic Chemical (ATC) classification > R RESPIRATORY SYSTEM > R01 NASAL PREPARATIONS > R01A DECONGESTANTS AND OTHER NASAL PREPARATIONS FOR TOPICAL USE > R01AD Corticosteroids > R01AD11 Triamcinolone
- Anatomical Therapeutic Chemical (ATC) classification > R RESPIRATORY SYSTEM > R03 DRUGS FOR OBSTRUCTIVE AIRWAY DISEASES > R03B OTHER DRUGS FOR OBSTRUCTIVE AIRWAY DISEASES, INHALANTS > R03BA Glucocorticoids > R03BA06 Triamcinolone
- Anatomical Therapeutic Chemical (ATC) classification > S SENSORY ORGANS > S01 OPHTHALMOLOGICALS > S01B ANTIINFLAMMATORY AGENTS > S01BA Corticosteroids, plain > S01BA05 Triamcinolone
- Drug groups > Anti-inflammatory > DG01955  Corticosteroid > DG02068  Glucocorticoid > DG00010  Triamcinolone
- Target-based classification of drugs > Nuclear receptors > Estrogen like receptors > 3-Ketosteroid receptor > NR3C1 (GR)

Comment
- Same as: C08184
- ATC code: A01AC01 C05AA12 D07AB09 D07XB02 H02AB08 R01AD11 R03BA06 S01BA05
- Chemical structure group: DG00010
- Product (DG00010): D00385<JP> D00983<JP/US>

Cross-references
- CAS: 67-78-7
- PubChem: 7848047
- ChEBI: 9669
- LigandBox: D00984
- J-GLOBAL: J4.852F
